Nonoxynol-9 Drug Metabolism Action Pathway (SMP0144140, PW145808)

Organism: Homo sapiens
Category: Metabolite Pathway / Drug Action

Compounds and other labels in the diagram:
Nonoxynol-9